An enzyme

Reaction
  (1) isoprop(en)ylmethyloxepan-2-one + H2O = 6-hydroxyisoprop(en)ylmethylhexanoate (general reaction)
  (2) 4-isopropenyl-7-methyloxepan-2-one + H2O = 6-hydroxy-3-isopropenylheptanoate
  (3) 7-isopropyl-4-methyloxepan-2-one + H2O = 6-hydroxy-3,7-dimethyloctanoate

Reactions in KEGG
  epsilon-Caprolactone + H2O <=> 6-Hydroxyhexanoic acid (R03751)
  (3S,6R)-6-Isopropenyl-3-methyl-2-oxo-oxepanone + H2O <=> (5R)-6-Hydroxy-5-isopropenyl-2-methylhexanoate (R06391)
  (3S,6S)-6-Isopropenyl-3-methyl-2-oxo-oxepanone + H2O <=> (5S)-6-Hydroxy-5-isopropenyl-2-methylhexanoate (R06393)
  (4R,7R)-4-Isopropenyl-7-methyl-2-oxo-oxepanone + H2O <=> (3R)-6-Hydroxy-3-isopropenyl-heptanoate (R06390)
  (4S,7R)-4-Isopropenyl-7-methyl-2-oxo-oxepanone + H2O <=> (3S)-6-Hydroxy-3-isopropenyl-heptanoate (R06392)
  7-Isopropyl-4-methyloxepan-2-one + H2O <=> 6-Hydroxy-3,7-dimethyloctanoate (R08979)

Substrates
  isoprop(en)ylmethyloxepan-2-one; H2O; 4-isopropenyl-7-methyloxepan-2-one; 7-isopropyl-4-methyloxepan-2-one

Products
  6-hydroxyisoprop(en)ylmethylhexanoate; 6-hydroxy-3-isopropenylheptanoate; 6-hydroxy-3,7-dimethyloctanoate

Pathways
  Limonene and pinene degradation (map00903)
  Caprolactam degradation (map00930)
  Microbial metabolism in diverse environments (map01120)

Name of this enzyme: monoterpene epsilon-lactone hydrolase
EC 3.1.1.83
Class: Hydrolases > Acting on ester bonds > Carboxylic-ester hydrolases
Systematic name: isoprop(en)ylmethyloxepan-2-one lactonohydrolase
Also called: MLH

Comment
  The enzyme catalyses the ring opening of epsilon-lactones which are formed during degradation of dihydrocarveol by the Gram-positive bacterium Rhodococcus erythropolis DCL14. The enzyme also acts on ethyl caproate, indicating that it is an esterase with a preference for lactones (internal cyclic esters). The enzyme is not stereoselective.

Orthologs
  epsilon-lactone hydrolase (mlhB, chnC, K14731)

History
  EC 3.1.1.83 created 2008

References
  van der Vlugt-Bergmans CJ and van der Werf MJ. Genetic and biochemical characterization of a novel monoterpene epsilon-lactone hydrolase from Rhodococcus erythropolis DCL14. Appl Environ Microbiol 67:733-41 (2001) PMID:11157238
